Pyrazinamide derivative
KEGG drug group DG02009

Class
* Antibacterial
* DG01966  Antitubercular

Members
* D00144  Pyrazinamide (JP18/USP/INN)  <JP/US>
* D07248  Morinamide (INN)
